Relations of Homo sapiens IFIH1 in PhosphoSitePlus, through Pathway Commons

IFIH1 has its phosphorylation controlled by RIOK3 [PMID 25865883].